znf644b (ZFIN:ZDB-GENE-120214-23)
GO-CAM causal activity model. Organism: Danio rerio.

Annotated activities:
- znf644b acts causally upstream of or within neuron cellular homeostasis [PMID 27546533]
- znf644b acts causally upstream of or within camera-type eye photoreceptor cell differentiation [PMID 27546533]
- znf644b acts causally upstream of or within epigenetic regulation of gene expression [PMID 27546533]